Pathway figure: Cross-Species Genome Wide Expression Analysis during Pluripotent Cell Determination in Mouse and Rat Preimplantation Embryos
Paper: Cross-Species Genome Wide Expression Analysis during Pluripotent Cell Determination in Mouse and Rat Preimplantation Embryos. Elisa A. Casanova, et al. PLoS One. 2012;7(10):e47107. PMC3471948, F4
Possible Homo sapiens genes, matched automatically to the figure's text: CCND1, CCNE1, GSK3B, MYC, MYLK, MYLK3, PIK3R1, PIK3R3, RALA, ROCK2, SKP2, NFKBIA
Possible Mus musculus genes, matched automatically to the figure's text: Ccnd1, Ccne1, Gsk3b, Myc, Mylk, Mylk3, Pik3r1, Pik3r3, Rala, Rock2, Skp2, Nfkbia

Caption: A. Fold change scatterplots. Cross species comparison of the fold changes expression of the genes in the pathway “Cell cycle, Influence of Ras and Rho proteins on G1/S transition” from GeneGo (see also ). The data were analyzed as described in . Thirteen genes have been highlighted in order to follow their expression in the three comparisons. B. Expression signal profile plots. Expression level of 13 selected genes involved in the regulation of the cell cycle. In blue are marked the expression level of the genes in the mouse and in red the one in the rat embryos. MO: Morula, ICM: Inner cell mass, BL: Blastocyst. The unit is log2 of measured expression.
